FOXK2
Organism: Homo sapiens
Identifier: Q01167
Protein name: Forkhead box protein K2

Regulation collected from pathway and interaction resources:
- ATM (Serine-protein kinase ATM) acts on FOXK2 [SPIKE; PMID 17525332]
- CDK1 (Cyclin-dependent kinase 1) activates FOXK2 [HPRD, PhosphoSite, SIGNOR, iPTMnet, phosphoELM; PMID 20810654]
- CDK2 (Cyclin-dependent kinase 2) activates FOXK2 [HPRD, PhosphoSite, SIGNOR, iPTMnet, phosphoELM; PMID 20810654]
- AR (Androgen receptor) regulates transcription of FOXK2 [HTRIdb; PMID 20610535]
- FOXP3 (Forkhead box protein P3) regulates transcription of FOXK2 [HTRIdb; PMID 20554955]
- SOX8 (Transcription factor SOX-8) induces transcription of FOXK2 [SIGNOR; PMID 32550913]
- STAT6 (Signal transducer and activator of transcription 6) regulates transcription of FOXK2 [PAZAR; PMID 21828071]
- hsa-miR-148a targets the mRNA of FOXK2 [miRTarBase; PMID 32425115]
- Phosphorylation at Ser373 by CDK1 [HPRD, PhosphoSite, SIGNOR, phosphoELM; PMID 20810654]; CDK2 [HPRD, PhosphoSite, SIGNOR, phosphoELM; PMID 20810654]
- Phosphorylation at Ser428 by CDK1 [HPRD, PhosphoSite, SIGNOR, phosphoELM; PMID 20810654]; CDK2 [HPRD, PhosphoSite, SIGNOR, phosphoELM; PMID 20810654]
- Binding partners, no direction known: IRF2 [HINT, InnateDB, IntAct; PMID 21903422, 33961781]

Intercellular roles and location: intracellular